CSF2RB+CSF2RA
Organism: Homo sapiens

Ligands in cell-cell communication lists:
CSF2 (Granulocyte-macrophage colony-stimulating factor): listed by CellPhoneDB v5; Signaling by Colony-Stimulating factor; ligand-receptor